Adiponectin deficiency
KEGG disease H00967
Category: Inherited metabolic disorder

Adiponectin is a major adipocyte-derived protein with insulin-sensitizing, anti-inflammatory and anti-atherogenic properties. Adiponectin deficiency (ADPOD) related to several obesity related malignancies including colorectal cancer.

## Genes
- ADIPOQ (adiponectin, C1Q and collagen domain containing)

## Pathways
- Adipocytokine signaling pathway (hsa04920)

## Networks
- Hormone/cytokine signaling (nt06325)

## Classification
- Human diseases in ICD-11 classification > 05 Endocrine, nutritional or metabolic diseases > Metabolic disorders > Inborn errors of metabolism > 5C5Y  Other specified inborn errors of metabolism
- Pathway-based classification of diseases > Endocrine system > nt06325  Hormone/cytokine signaling

## Cross-references
- ICD-11: 5C5Y
- MeSH: C567258
- OMIM: 612556

## References
- Saxena A et al. Adiponectin deficiency: role in chronic inflammation induced colon cancer. Biochim Biophys Acta 1822:527-36 (2012) doi:10.1016/j.bbadis.2011.12.006
- Takahashi M et al. Genomic structure and mutations in adipose-specific gene, adiponectin. Int J Obes Relat Metab Disord 24:861-8 (2000) PMID:10918532 [ADIPOQ]
